MNXR187913: reaction in the MetaNetX namespace

Reaction: formate + Flavin + estrone + H2O = Reduced flavin + 19-oxo-androst-4-ene-3,17-dione + O2
Not balanced or not checked.

The same reaction in each source database:
- ModelSEED rxn48294: O2 + 19-Oxoandrostendione + Reduced flavin = H2O + Formate + 2 H+ + Estrone + Flavin
